MNXR116170: pyrithiamine deaminase

Reaction: 1-(4-hydroxy-2-methylpyrimid-5-ylmethyl)-3-(2-hydroxyethyl)-2-methylpyridinium (MNXM115851) + NH4(+) (MNXM729302) = 1-(4-amino-2-methylpyrimid-5-ylmethyl)-3-(2-hydroxyethyl)-2-methylpyridinium (MNXM130117) + H(+) (MNXM1) + H2O (WATER)
Mass and charge balanced.
EC numbers: 3.5.4.20 (pyrithiamine deaminase)

The same reaction in each source database:
- MetaCyc PYRITHIAMIN-DEAMINASE-RXN: 1-(4-amino-2-methylpyrimid-5-ylmethyl)-3-(beta-hydroxyethyl)-2-methylpyridinium + H2O + H+ = 1-(4-hydroxy-2-methylpyrimid-5-ylmethyl)-3-(beta-hydroxyethyl)-2-methylpyridinium + ammonium
- Rhea 14537: 1-(4-amino-2-methylpyrimid-5-ylmethyl)-3-(2-hydroxyethyl)-2-methylpyridinium + H2O + H(+) = 1-(4-hydroxy-2-methylpyrimid-5-ylmethyl)-3-(2-hydroxyethyl)-2-methylpyridinium + NH4(+)
- ModelSEED rxn47772: H2O + H+ + 1-(4-amino-2-methylpyrimid-5-ylmethyl)-3-(beta-hydroxyethyl)-2-methylpyridinium = NH3 + 1-(4-hydroxy-2-methylpyrimid-5-ylmethyl)-3-(beta-hydroxyethyl)-2-methylpyridinium
